prostaglandin-endoperoxide synthase
Rhea reaction RHEA:23728

Enzyme classification: EC 1.14.99.1, prostaglandin-endoperoxide synthase
Equation: (5Z,8Z,11Z,14Z)-eicosatetraenoate + AH2 + 2 O2 = prostaglandin H2 + A + H2O
Left side:
- (5Z,8Z,11Z,14Z)-eicosatetraenoate [arachidonate]: CHEBI:32395; formula C20H31O2, charge -1; SMILES CCCCC/C=C\C/C=C\C/C=C\C/C=C\CCCC(=O)[O-]
- AH2 [hydrogen donor]: CHEBI:17499; formula H2R, charge 0; SMILES [H]*[H]
- 2 x O2 [dioxygen]: CHEBI:15379; formula O2, charge 0; SMILES O=O
Right side:
- prostaglandin H2 [prostaglandin H2(1−)]: CHEBI:57405; formula C20H31O5, charge -1; SMILES CCCCC[C@H](O)/C=C/[C@@H]1[C@@H](C/C=C\CCCC(=O)[O-])[C@@H]2C[C@H]1OO2
- A [hydrogen acceptor]: CHEBI:13193; formula R, charge 0; SMILES *
- H2O [water]: CHEBI:15377; formula H2O, charge 0; SMILES O
Reaction SMILES (left to right): CCCCC/C=C\C/C=C\C/C=C\C/C=C\CCCC(=O)[O-].[H]*[H].O=O.O=O>>CCCCC[C@H](O)/C=C/[C@@H]1[C@@H](C/C=C\CCCC(=O)[O-])[C@@H]2C[C@H]1OO2.*.[H]O[H]
Status: approved, chemically balanced.
Gene Ontology function: GO:0004666 prostaglandin-endoperoxide synthase activity
Cross-references: MetaCyc PROSTAGLANDIN-ENDOPEROXIDE-SYNTHASE-RXN; KEGG R01599

Enzymes curated in Swiss-Prot (17 proteins, 11 organisms):
- Homo sapiens (Human): PTGS1, Prostaglandin G/H synthase 1 (P23219; physiological direction left-to-right; experimental; PMID:7947975); PTGS2, Prostaglandin G/H synthase 2 (P35354; physiological direction left-to-right; experimental; PMID:16373578, PMID:22942274, PMID:26859324, PMID:27226593, PMID:7592599, PMID:7947975, PMID:9261177)
- Mus musculus (Mouse): Ptgs1, Prostaglandin G/H synthase 1 (P22437; physiological direction left-to-right; by similarity); Ptgs2, Prostaglandin G/H synthase 2 (Q05769; physiological direction left-to-right; experimental; PMID:12925531, PMID:20463020, PMID:20810665, PMID:21489986, PMID:22942274)
- Ovis aries (Sheep): PTGS1, Prostaglandin G/H synthase 1 (P05979; physiological direction left-to-right; experimental; PMID:7947975); PTGS2, Prostaglandin G/H synthase 2 (P79208; physiological direction left-to-right; experimental; PMID:10438452)
- Bos taurus (Bovine): PTGS1, Prostaglandin G/H synthase 1 (O62664; physiological direction left-to-right; by similarity); PTGS2, Prostaglandin G/H synthase 2 (O62698; physiological direction left-to-right; by similarity)
- Canis lupus familiaris (Dog) (Canis familiaris): PTGS1, Prostaglandin G/H synthase 1 (Q8HZR1; physiological direction left-to-right; by similarity)
- Cavia porcellus (Guinea pig): PTGS2, Prostaglandin G/H synthase 2 (P70682; physiological direction left-to-right; by similarity)
- Equus caballus (Horse): PTGS2, Prostaglandin G/H synthase 2 (O19183; physiological direction left-to-right; by similarity)
- Gallus gallus (Chicken): PTGS2, Prostaglandin G/H synthase 2 (P27607; by similarity)
- Neogale vison (American mink) (Mustela vison): PTGS2, Prostaglandin G/H synthase 2 (O62725; physiological direction left-to-right; by similarity)
- Oryctolagus cuniculus (Rabbit): PTGS2, Prostaglandin G/H synthase 2 (O02768; physiological direction left-to-right; by similarity); PTGS1, Prostaglandin G/H synthase 1 (O97554; physiological direction left-to-right; by similarity)
- Rattus norvegicus (Rat): Ptgs2, Prostaglandin G/H synthase 2 (P35355; physiological direction left-to-right; by similarity); Ptgs1, Prostaglandin G/H synthase 1 (Q63921; physiological direction left-to-right; by similarity)

Literature: PMID:20810665, PMID:12925531, PMID:104998, PMID:20463020, PMID:21489986, PMID:16373578, PMID:7592599
